MNXR178719: TRANS-RXNAVI-26433.ce.brachyexp.CPD-10313_CPD-10313

Reaction: UDP-2,3-diacetamido-2,3-dideoxy-alpha-D-glucuronate [side 1] = UDP-2,3-diacetamido-2,3-dideoxy-alpha-D-glucuronate [side 2]
Mass and charge balanced. Transport between compartments.

The same reaction in each source database:
- ModelSEED rxn29383 (TRANS-RXNAVI-26433.ce.brachyexp.CPD-10313_CPD-10313): UDP-2,3-diacetamido-2,3-dideoxy-alpha-D-glucuronate [outside] = UDP-2,3-diacetamido-2,3-dideoxy-alpha-D-glucuronate [inside]
